# ADORA2B-EZR-SLC9A3R2 complex

Organism: Homo sapiens
Source: CORUM
Cell line: intestinal epithelial cell line T84
Purification: coimmunoprecipitation
Reference: PMID 12080047

Subunits (3):
- ADORA2B (adenosine A2b receptor): Adenosine receptor A2b
- EZR (ezrin): Ezrin
- NHERF2 (NHERF family PDZ scaffold protein 2): Na(+)/H(+) exchange regulatory cofactor NHE-RF2

Synonyms: ADORA2B-EZR-NHERF2 complex; ADORA2B-EZR-E3KARP complex
Functions: G protein-coupled adenosine receptor signaling pathway; G protein-coupled receptor signaling pathway; protein kinase A signaling; cAMP-mediated signaling; G protein-coupled purinergic nucleotide receptor signaling pathway; chloride ion homeostasis
